Organism: Homo sapiens
Source: CollecTRI2
Regulator class: candidate transcription cofactor
Content: signed links from curated resources and from text mining of abstracts (ExTRI2); counts in brackets are statements of an increase or a decrease

Activated targets (1):
- RNF8 (ring finger protein 8): ExTRI2 (3 up, 0 down); PMID 30760872, 32554096

Repressed targets (4):
- CHGA (chromogranin A): ExTRI2 (0 up, 3 down); PMID 35521536
- DDIT3 (DNA damage inducible transcript 3): ExTRI2; PMID 31213543
- IFIT2 (interferon induced protein with tetratricopeptide repeats 2): ExTRI2; PMID 37992172
- TP53 (tumor protein p53): ExTRI2 (0 up, 2 down); PMID 29276099

Regulator: L3MBTL2 (L3MBTL histone methyl-lysine binding protein 2)
